L-isoleucine biosynthesis in Aliarcobacter butzleri (strain RM4018) (Arcobacter butzleri)

Class: Amino-acid biosynthesis

Sub-pathway: L-isoleucine from 2-oxobutanoate
Step 2 of 4: Ketol-acid reductoisomerase (NADP(+)), gene ilvC (Abu_0237), UniProt A8ERD8, EC 1.1.1.86
  (2R)-2,3-dihydroxy-3-methylbutanoate + NADP(+) = (2S)-2-acetolactate + NADPH + H(+) [RHEA:22068]
  (2R,3R)-2,3-dihydroxy-3-methylpentanoate + NADP(+) = (S)-2-ethyl-2-hydroxy-3-oxobutanoate + NADPH + H(+) [RHEA:13493]
  Cofactors: Mg(2+)
  Evidence for the pathway: by sequence model
Step 3 of 4: Dihydroxy-acid dehydratase, gene ilvD (Abu_2100), UniProt A8EWJ4, EC 4.2.1.9
  (2R)-2,3-dihydroxy-3-methylbutanoate => 3-methyl-2-oxobutanoate + H2O [RHEA:24809]
  (2R,3R)-2,3-dihydroxy-3-methylpentanoate => (S)-3-methyl-2-oxopentanoate + H2O [RHEA:27694]
  Cofactors: [2Fe-2S] cluster, Mg(2+)
  Evidence for the pathway: by sequence model
